Reaction: NADH (MNXM10) + 21,24-triacontadienal (MNXM35532) = triacontan-1-ol (MNXM87692) + NAD(+) (MNXM8)
Not balanced or not checked.
Compounds:
- NADH (MNXM10; chebi:57945), C21H27N7O14P2, charge -2, SMILES NC(=O)C1=CN([C@@H]2O[C@H](COP(=O)([O-])OP(=O)([O-])OC[C@H]3O[C@@H](N4C=NC5=C4N=CN=C5N)[C@H](O)[C@@H]3O)[C@@H](O)[C@H]2O)C=CC1
- 21,24-triacontadienal (MNXM35532; metacycM:CPD-7890), C30H56O, charge 0, SMILES CCCCC/C=C/C/C=C/CCCCCCCCCCCCCCCCCCCC=O
- triacontan-1-ol (MNXM87692; chebi:28409), C30H62O, charge 0, SMILES CCCCCCCCCCCCCCCCCCCCCCCCCCCCCCO
- NAD(+) (MNXM8; chebi:57540), C21H26N7O14P2, charge -1, SMILES NC(=O)C1=CC=C[N+]([C@@H]2O[C@H](COP(=O)([O-])OP(=O)([O-])OC[C@H]3O[C@@H](N4C=NC5=C4N=CN=C5N)[C@H](O)[C@@H]3O)[C@@H](O)[C@H]2O)=C1

The same reaction in each source database:
- ModelSEED: NAD + 1-Triacontanol = NADH + 5 H+ + 21,24-triacontadienal

Names: alcohol dehydrogenase [NAD(P)+]; ALCOHOL-DEHYDROGENASE-NADP+-RXN.c.metaexp.CPD-7877_CPD-7890_NAD_NADH; alcohol dehydrogenase [NAD(P)]; alcohol:NAD(P)+ oxidoreductase; aldehyde reductase (NADPH/NADH); retinal reductase; alcohol dehydrogenase [NAD(P)(+)]
EC numbers: 1.1.1.71 (alcohol dehydrogenase [NAD(P)(+)])
Source identifiers: ModelSEED rxn36144
MetaNetX MNXR181471
